HDAC-Dependent Transcriptional Repression of Bmp-7 Potentiates TGF-Beta-Mediated Renal Fibrosis in Obstructive Uropathies
The HDAC-Dependent Transcriptional Repression of Bmp-7 Potentiates TGF-β-Mediated Renal Fibrosis in Obstructive Uropathies. Scott R. Manson, et al. J Urol. ;191(1):242-252. PMC4084877, F8

The BMP-7 protein is a secreted cytokine that normally functions to stimulate gene transcription by binding to its receptor and activating the Smad1/5/8 transcription factors. The activation of the BMP-7 pathway also suppresses the pro-fibrotic TGF-β pathway by sequestering Smad4, a protein necessary for the transcription of many TGF-β-dependent genes. These counter-regulatory mechanisms are important for the suppression of TGF-β-dependent pro-fibrotic pathways during kidney repair. However, chronic urinary tract obstruction results in the HDAC-dependent suppression of Bmp-7 transcription. The loss of BMP-7 results in the dysregulation of kidney repair along with the persistent and inappropriate activation of the TGF-β pathway. Importantly, treatment with pharmacologic HDAC inhibitors restores BMP-7 expression, suppresses TGF-β-dependent signaling pathways, and prevents renal fibrosis following chronic urinary tract obstruction.

Possible Homo sapiens genes, matched automatically to the figure's text: HDAC4, HDAC6, HDAC1, HDAC3
